Pathway figure: MYC and the unfolded protein response in cancer: synthetic lethal partners in crime?
Paper: MYC and the unfolded protein response in cancer: synthetic lethal partners in crime?. Tingting Zhang, et al. EMBO Mol Med. 2020 May 8;12(5):e11845. PMC7207169, F3
Possible Homo sapiens genes, matched automatically to the figure's text: ERN1, MYC, XBP1

Caption: In MYC‐hyperactivated tumors, IRE1α‐XBP1s signaling and MYC likely engage in a positive feedback loop, as XBP1s transcriptionally upregulates MYC while c‐Myc directly induces ERN1 (encoding IRE1α) and XBP1 expression. c‐Myc also physically interacts with XBP1s and enhances its transcriptional activity. MYC is further shown to contribute to IRE1α protein stability via unknown mechanisms (denoted as dashed line). Red arrows indicate direct transcriptional regulation between MYC and IRE1α arm.
